Compound: dTDP-L-oleandrose
KEGG compound C11921

Properties:
* Formula: C17H28N2O14P2
* Exact mass: 546.1016
* Mol weight: 546.36

Reactions:
* Avermectin B2a aglycone + dTDP-L-oleandrose <=> Avermectin B2a monosaccharide + dTDP (R06484, EC 2.4.1.-)
* Avermectin B2a monosaccharide + dTDP-L-oleandrose <=> Avermectin B2a + dTDP (R06485, EC 2.4.1.-)
* Avermectin A2a aglycone + dTDP-L-oleandrose <=> Avermectin A2a monosaccharide + dTDP (R06486, EC 2.4.1.-)
* Avermectin A2a monosaccharide + dTDP-L-oleandrose <=> Avermectin A2a + dTDP (R06487, EC 2.4.1.-)
* Avermectin B1a aglycone + dTDP-L-oleandrose <=> Avermectin B1a monosaccharide + dTDP (R06488, EC 2.4.1.-)
* Avermectin B1a monosaccharide + dTDP-L-oleandrose <=> Avermectin B1a + dTDP (R06489, EC 2.4.1.-)
* Avermectin A1a aglycone + dTDP-L-oleandrose <=> Avermectin A1a monosaccharide + dTDP (R06490, EC 2.4.1.-)
* Avermectin A1a monosaccharide + dTDP-L-oleandrose <=> Avermectin A1a + dTDP (R06491, EC 2.4.1.-)
* Avermectin B2b aglycone + dTDP-L-oleandrose <=> Avermectin B2b monosaccharide + dTDP (R06492, EC 2.4.1.-)
* Avermectin B2b monosaccharide + dTDP-L-oleandrose <=> Avermectin B2b + dTDP (R06493, EC 2.4.1.-)
* Avermectin A2b aglycone + dTDP-L-oleandrose <=> Avermectin A2b monosaccharide + dTDP (R06494, EC 2.4.1.-)
* Avermectin A2b monosaccharide + dTDP-L-oleandrose <=> Avermectin A2b + dTDP (R06495, EC 2.4.1.-)
* Avermectin B1b aglycone + dTDP-L-oleandrose <=> Avermectin B1b monosaccharide + dTDP (R06496, EC 2.4.1.-)
* Avermectin B1b monosaccharide + dTDP-L-oleandrose <=> Avermectin B1b + dTDP (R06497, EC 2.4.1.-)
* Avermectin A1b aglycone + dTDP-L-oleandrose <=> Avermectin A1b monosaccharide + dTDP (R06498, EC 2.4.1.-)
* Avermectin A1b monosaccharide + dTDP-L-oleandrose <=> Avermectin A1b + dTDP (R06499, EC 2.4.1.-)
* dTDP-3-O-methyl-4-oxo-2,6-dideoxy-L-mannose <=> dTDP-L-oleandrose (R11042)

Pathways:
* Biosynthesis of 12-, 14- and 16-membered macrolides (map00522)
* Polyketide sugar unit biosynthesis (map00523)
* Metabolic pathways (map01100)
* Biosynthesis of secondary metabolites (map01110)
* Biosynthesis of nucleotide sugars (map01250)

Modules:
* dTDP-L-oleandrose biosynthesis (M00799)

Classification:
* Nucleotide sugars [br08020.html] > Monosaccharides vs nucleotides

Cross-references:
* CAS: 130832-66-5
* PubChem: 14082
* ChEBI: 29732
* J-GLOBAL: J2.777.786D
